MNXR148849: UDPgalactose:N-acetyl-D-galactosaminyl-(N-acetylneuraminyl)-D-galactosyl-D-glucosyl-N-acylsphingosine beta-1,3-D-galactosyltransferase

Reaction: UDP + GM1 = UDP-alpha-D-galactose + GM2
Not balanced or not checked.
Compounds:
- UDP (MNXM1102128; chebi:58223), C9H11N2O12P2, charge -3, SMILES O=C1C=CN([C@@H]2O[C@H](COP(=O)([O-])OP(=O)([O-])[O-])[C@@H](O)[C@H]2O)C(=O)N1
- GM1 (MNXM727104; seedM:cpd12640), C56H95N3O31*, charge -1, SMILES [*]C(=O)N[C@@H](CO[C@@H]1O[C@H](CO)[C@@H](O[C@@H]2O[C@H](CO)[C@H](O[C@@H]3O[C@H](CO)[C@H](O)[C@H](O[C@@H]4O[C@H](CO)[C@H](O)[C@H](O)[C@H]4O)[C@H]3NC(C)=O)[C@H](O[C@]3(C(=O)[O-])C[C@H](O)[C@@H](NC(C)=O)[C@H]([C@H](O)[C@H](O)CO)O3)[C@H]2O)[C@H](O)[C@H]1O)[C@H](O)/C=C/CCCCCCCCCCCCC
- UDP-alpha-D-galactose (MNXM1104754; chebi:66914), C15H22N2O17P2, charge -2, SMILES O=C1C=CN([C@@H]2O[C@H](COP(=O)([O-])OP(=O)([O-])O[C@H]3O[C@H](CO)[C@H](O)[C@H](O)[C@H]3O)[C@@H](O)[C@H]2O)C(=O)N1
- GM2 (MNXM727115; seedM:cpd02996), C50H85N3O26*, charge -1, SMILES [*]C(=O)N[C@@H](CO[C@@H]1O[C@H](CO)[C@@H](O[C@@H]2O[C@H](CO)[C@H](O[C@@H]3O[C@H](CO)[C@H](O)[C@H](O)[C@H]3NC(C)=O)[C@H](O[C@]3(C(=O)[O-])C[C@H](O)[C@@H](NC(C)=O)[C@H]([C@H](O)[C@H](O)CO)O3)[C@H]2O)[C@H](O)[C@H]1O)[C@H](O)/C=C/CCCCCCCCCCCCC
EC numbers: 2.4.1.62 (ganglioside galactosyltransferase)

The same reaction in each source database:
- ModelSEED rxn06749 (UDPgalactose:N-acetyl-D-galactosaminyl-(N-acetylneuraminyl)-D-galactosyl-D-glucosyl-N-acylsphingosine beta-1,3-D-galactosyltransferase; R04631; UDPgalactose:N-acetyl-D-galactosaminyl-(N-acetylneuraminyl)-D-; beta-1,3-D-galactosyltransferase; galactosyl-D-glucosyl-N-acylsphingosine): UDP-galactose + GM2 = UDP + GM1
